Pathway figure: Calcium Ions Signaling: Targets for Attack and Utilization by Viruses
Paper: Calcium Ions Signaling: Targets for Attack and Utilization by Viruses. Yang Qu, et al. Front Microbiol. 2022;13:889374. PMC9289559, F1

Caption: Schematics of cellular calcium channels and pumps. Calcium channels [voltage-gated calcium channels (VGCCs), receptor-operated calcium channels (ROCs), store-operated Ca2+ channels (SOCs), and transient receptor potential (TRP) channels] mediate the entry of Ca2+ from the extracellular environment or the release of Ca2+ from the Lysosome (blue arrows). The inositol trisphosphate receptors (IP3Rs) and ryanodine receptors (RyRs) on the ER or Golgi regulate the release of Ca2+ from intracellular stores (black arrows). Ca2+ is transported between the ER and mitochondria via mitochondrial-associated membranes (MAMs), and mitochondrial uptake of Ca2+ is through voltage-dependent anion channels (VDACs) and mitochondrial calcium uniporters (MCUs). Calcium pumps [SR Ca2+-ATPase (SERCA), secretory pathway Ca2+-ATPase (SPCA), and plasma membrane Ca2+-ATPase (PMCA)] and the Na+/Ca2+ exchanger (NCX) transport Ca2+ from the cytosol to extracellular environment or intracellular stores (red arrows).
